oxidoreductase Rmd (rmd, PA5454)

Organism: Pseudomonas aeruginosa PAO1
Location: Cytoplasmic
General function: lipopolysaccharide biosynthetic process, O antigen biosynthetic process, GDP-D-rhamnose biosynthetic process
Specific function: catalytic activity, coenzyme binding, NADPH binding